Mir133a-2 (MGI:MGI:3618718)
Organism: Mus musculus
Type: Gene Ontology causal activity model

Annotated activities:
- Mir133a-2 acts causally upstream of or within regulation of cardiac muscle cell proliferation [PMID 19015276]
- Mir133a-2 acts causally upstream of or within negative regulation of osteoblast differentiation [PMID 21628588]
- Mir133a-2 acts causally upstream of or within miRNA-mediated post-transcriptional gene silencing (occurs in cardiac muscle cell) [PMID 19015276]
- Mir133a-2 acts causally upstream of or within response to bacterium [PMID 24205035]
- Mir133a-2 acts causally upstream of or within response to oxygen levels [PMID 19188439]
- Mir133a-2 acts causally upstream of or within negative regulation of gene expression [PMID 21628588]
- Mir133a-2 acts causally upstream of or within cellular response to leukemia inhibitory factor [PMID 20439489]